Irisin in physiology and pathology
Role of irisin in physiology and pathology. Shiqiang Liu, et al. Front Endocrinol (Lausanne). 2022;13:962968. PMC9549367, F1

Potential mechanisms signaling pathways for the actions of irisin in musculoskeletal. During exercise, the elevated Ca2+ in muscle cytoplasm-induced activation of the AMPK–PGC-1α–FNDC5 axis is the main pathway for irisin synthesis. In addition, irisin, in turn, can stimulate muscle growth and myoblast differentiation via ERK1/2–IGF-1/MSTN and IL-6 signaling pathways, respectively. Multiple pathways mediated exercise-induced irisin and r-irisin–activated osteoblast differentiation and mineralization, e.g., p38/ERK1/2, Akt-β-catenin, and Wnt-β-catenin–mediated activation of ALP/OCN/Col I pathways. In osteoclast, irisin induced its proliferation through activating the p38/JNK pathway. In addition, irisin also inhibited the NF-κB and NFATc1 levels in the nucleus, thus inhibiting the expression of osteoclast differentiation marker genes. As for osteocytes, irisin inhibited osteocyte apoptosis by inhibiting caspase-9 and caspase-3 expression, which probably through activating p38/ERK1/2. Furthermore, moderate exercise-activated irisin or r-irisin could alleviate OA by maintaining ECM stabilization and reducing inflammatory response through p38/JNK-Akt and PI3K/Akt/NF-κB signaling pathway, respectively.

Automatic matches of the figure's words to Homo sapiens gene names (unchecked): 100187907, BMPR2, MSTN, TIMP3, TIMP1, ADAM10, NLRP3
Automatic matches of the figure's words to Mus musculus gene names (unchecked): ag, Mstn, Timp3, Timp1, Adam10, Nlrp3
